# yhjD, inner membrane putative BrbK family alternate lipid exporter (Escherichia coli K-12)

Lipid-related gene in the LIPID MAPS Proteome Database (LMP007633). Gene ID 948033. UniProt P37642.

Synonyms: ECK3507; JW3490
Summary: A point mutation in yhjD confering an R134C substitution was isolated repeatedly as a suppressor of the lethal KDO null phenotype of a gutQ kdsD double mutant and shown to permit the deletion of msbA, suggesting the mutant can export toxic lipid IV-A accumulating in the KDO mutant (Mamat, 2007). yihY and yhjD are paralogs. [More information is available at EcoGene: EG12248]. YhjD is an inner membrane protein with six predicted transmembrane domains; the C-terminus is located in the cytoplasm . [More information is available at EcoCyc: EG12248].
Subcellular Location: Cell inner membrane; Multi-pass membrane protein.
GO function: lipopolysaccharide transmembrane transporter activity (IMP); transporter activity (IMP)
GO process: lipopolysaccharide transport (IMP); transport (IMP)
GO component: integral component of plasma membrane (IDA)
Domains: IM_pro_YhjD; Virul_fac_BrkB